# Pla2g16 (Phospholipase A and acyltransferase 3, Q8R3U1), Mus musculus

Lipid metabolism enzyme curated in SwissLipids (SLP:000001902). Curated reactions: 5.

1. 1,2-dihexadecanoyl-sn-glycero-3-phosphocholine + H2O => 1-hexadecanoyl-sn-glycero-3-phosphocholine + hexadecanoate + H+ (RHEA:41224)
2. H2O + 1-hexadecanoyl-2-(9Z,12Z-octadecadienoyl)-sn-glycero-3-phosphocholine => H+ + (9Z,12Z)-octadecadienoate + 1-hexadecanoyl-sn-glycero-3-phosphocholine (RHEA:40812)
3. 1 H2O + 1 1,2-dilinoleoyl-sn-glycero-3-phosphocholine => 1 H+ + 1 (9Z,12Z)-octadecadienoate + 1 1-(9Z,12Z)-octadecadienoyl-sn-glycero-3-phosphocholine (RHEA:56429)
4. 1-hexadecanoyl-2-(5Z,8Z,11Z,14Z-eicosatetraenoyl)-sn-glycero-3-phosphocholine + H2O => 1-hexadecanoyl-sn-glycero-3-phosphocholine + H+ + (5Z,8Z,11Z,14Z)-eicosatetraenoate (RHEA:40428)
5. H2O + 1,2-dihexadecanoyl-sn-glycero-3-phosphocholine => Lysophosphatidylcholine (16:0) + H+ + hexadecanoate (RHEA:41385)